Ras-specific guanine nucleotide-releasing factor 2
KEGG ortholog K12326
Symbol: RASGRF2

Pathways
MAPK signaling pathway (map04010)
Ras signaling pathway (map04014)

Genes in model organisms
Homo sapiens (human): RASGRF2
Mus musculus (house mouse): Rasgrf2
Rattus norvegicus (rat): Rasgrf2
Danio rerio (zebrafish): rasgrf2b, rasgrf2a

Cross-references
GO: 0005085

References
Anborgh PH et al. Ras-specific exchange factor GRF: oligomerization through its Dbl homology domain and calcium-dependent activation of Raf. Mol Cell Biol 19:4611-22 (1999) doi:10.1128/mcb.19.7.4611
Fernandez-Medarde A and Santos E. The RasGrf family of mammalian guanine nucleotide exchange factors. Biochim Biophys Acta 1815:170-88 (2011) doi:10.1016/j.bbcan.2010.11.001
